CARD16 (caspase recruitment domain family, member 16)
Signalling relations curated in SPIKE. Organism: Homo sapiens.

- Downstream: CARD16 inhibits (-) CASP1 by physical interaction [Druilhe 2001, PMID 11536016]
- Interacts with: CARD8 (IP) [PMID 11821383]